Relations of Homo sapiens LINC00944 in Comparative Toxicogenomics Database, through Pathway Commons

LINC00944 is affected by valproic acid [PMID 28001369].